Cobalt
Danio rerio, Comparative Toxicogenomics Database, MeSH D003035

Cobalt affects the expression of mRNA:
- agxtb, arid6, cygb2, cyp46a1.2, etnk1, fgg, fhl2b, fkbp5, foxf2b, fthl28, fthl31, hs6st3b, ifit12, kctd3, klf3, klf9, lactbl1b, lpin1a, mylk4a, ngef, pvalb8, slc4a1b, slc60a1b, slco2a1, sv2ba, tmprss13a, ugt5b3, vgf (PMID 29287281)

Cobalt results in increased expression of mRNA:
- casp3a, casp9, cat, sod2, tp53 (PMID 22983774)
- hsp70.3 (PMID 29287281)

Effects on cell and tissue processes:
- Cobalt results in increased apoptotic process, in Embryonic Structures (PMID 22983774)
- Cobalt affects embryo development, in Embryonic Structures (PMID 22983774)
- Cobalt results in increased lipid catabolic process, in Embryonic Structures (PMID 22983774)
